L-arabinose degradation via L-ribulose in Acidothermus cellulolyticus (strain ATCC 43068 / DSM 8971 / 11B)

Class: Carbohydrate degradation

Sub-pathway: D-xylulose 5-phosphate from L-arabinose (bacterial route)
Step 1 of 3: L-arabinose isomerase, gene araA (Acel_0873), UniProt A0LT86, EC 5.3.1.4
  beta-L-arabinopyranose = L-ribulose [RHEA:14821]
  Cofactors: Mn(2+)
  Evidence for the pathway: by sequence model
